baeR regulon
Escherichia coli K-12 MG1655, CoryneRegNet 7

Regulator gene: b2079, DNA-binding transcriptional activator BaeR

Activated targets (8):
Operon starting at b2074
  - mdtB (b2075), multidrug efflux pump RND permease subunit MdtB: experimental (RegulonDB)
  - mdtD (b2077), putative multidrug efflux pump MdtD: experimental (RegulonDB)
  - baeS (b2078), sensor histidine kinase BaeS: experimental (RegulonDB)
  - baeR (b2079), DNA-binding transcriptional activator BaeR: experimental (RegulonDB)
  - mdtA (b2074), multidrug efflux pump membrane fusion protein MdtA: site CCATTTTTCTCCCTTATTGG, experimental (RegulonDB)
  - mdtC (b2076), multidrug efflux pump RND permease subunit MdtC: experimental (RegulonDB)
- spy (b1743), ATP-independent periplasmic chaperone: site CCAATTATGGAGAAAAAAAG and AGATTATGAAGAACTATACC, experimental (RegulonDB)
- acrD (b2470), multidrug efflux pump RND permease AcrD: site CTTTTTTTCTCCACGATTGG, experimental (RegulonDB)
